Pathway: glycerophospholipid metabolism
Organism: Dictyoglomus thermophilum (strain ATCC 35947 / DSM 3960 / H-6-12)

Class: Membrane lipid metabolism

Member: Glycerol-3-phosphate dehydrogenase [NAD(P)+], gene gpsA (DICTH_1033), UniProt B5YEC5, EC 1.1.1.94
  dihydroxyacetone phosphate + NADH + H(+) => sn-glycerol 3-phosphate + NAD(+) [RHEA:11092]
  dihydroxyacetone phosphate + NADPH + H(+) => sn-glycerol 3-phosphate + NADP(+) [RHEA:11096]
  Location: Cytoplasm
  Function: Catalyzes the reduction of the glycolytic intermediate dihydroxyacetone phosphate (DHAP) to sn-glycerol 3-phosphate (G3P), the key precursor for phospholipid synthesis.
  Evidence for the pathway: by sequence model
